Pathway figure: Allosteric Indole Amide Inhibitors of p97: Identification of a Novel Probe of the Ubiquitin Pathway
Paper: Allosteric Indole Amide Inhibitors of p97: Identification of a Novel Probe of the Ubiquitin Pathway. Celeste Alverez, et al. ACS Med Chem Lett. 2016 Feb 11;7(2):182-187. PMC4753542, S2

Caption: . Synthesis of 4-Substituted Pyridine Indole Amides 9, 10, and 11.
